# Cell division protein kinase 9 (gene CDK9, UniProt Q5EAB2, BMDBP00199)

Organism: Bos taurus
Type: enzyme
EC: 2.7.11.22, 2.7.11.23
General function: Involved in ATP binding
Specific function: Protein kinase involved in the regulation of transcription. Member of the cyclin-dependent kinase pair (CDK9/cyclin-T) complex, also called positive transcription elongation factor b (P-TEFb), which facilitates the transition from abortive to productive elongation by phosphorylating the CTD (C-terminal domain) of the large subunit of RNA polymerase II (RNAP II) POLR2A, SUPT5H and RDBP. This complex is inactive when in the 7SK snRNP complex form. Phosphorylates EP300, MYOD1, RPB1/POLR2A and AR, and the negative elongation factors DSIF and NELF. Regulates cytokine inducible transcription networks by facilitating promoter recognition of target transcription factors (e.g. TNF-inducible RELA/p65 activation and IL-6-inducible STAT3 signaling). Promotes RNA synthesis in genetic programs for cell growth, differentiation and viral pathogenesis. P-TEFb is also involved in cotranscriptional histone modification, mRNA processing and mRNA export. Modulates a complex network of chromatin modifications including histone H2B monoubiquitination (H2Bub1), H3 lysine 4 trimethylation (H3K4me3) and H3K36me3; integrates phosphorylation during transcription with chromatin modifications to control co-transcriptional histone mRNA processing. The CDK9/cyclin-K complex has also a kinase activity towards CTD of RNAP II and can substitute for CDK9/cyclin-T P-TEFb in vitro. Replication stress response protein; the CDK9/cyclin-K complex is required for genome integrity maintenance, by promoting cell cycle recovery from replication arrest and limiting single-stranded DNA amount in response to replication stress, thus reducing the breakdown of stalled replication forks and avoiding DNA damage. In addition, probable function in DNA repair of isoform 2 via interaction with KU70/XRCC6. Promotes cardiac myocyte enlargement. RPB1/POLR2A phosphorylation on 'Ser-2' in CTD activates transcription. AR phosphorylation modulates AR transcription factor promoter selectivity and cell growth. DSIF and NELF phosphorylation promotes transcription by inhibiting their negative effect. The phosphorylation of MYOD1 enhances its transcriptional activity and thus promotes muscle differentiation (By similarity).

## Associated metabolites
ADP; Phosphate